Illustration of Ferroptosis in Pancreatic Beta Cells and Its Relation to NADPH
NADPH Dynamics: Linking Insulin Resistance and β-Cells Ferroptosis in Diabetes Mellitus. Dong-Oh Moon, et al. Int J Mol Sci. 2024 Jan;25(1). PMC10779351, F5

Illustration of Ferroptosis in Pancreatic Beta Cells and Its Relation to NADPH. This figure depicts the process of ferroptosis, a unique form of cell death characterized by iron-dependent lipid peroxidation, in the context of pancreatic beta cells in diabetes. Highlighted are the key elements leading to ferroptosis: elevated blood sugar and pro-inflammatory cytokines triggering oxidative stress and iron accumulation, promoting lipid peroxidation. The figure outlines the role of NADPH in both promoting ROS generation via NOX and supporting antioxidant defense through glutathione regeneration. It showcases the dual function of NADPH in influencing ferroptosis—as a substrate for ROS production and as a crucial element for cellular antioxidant mechanisms. Additionally, the figure underscores the impact of ferroptosis on pancreatic beta cells, including reduced insulin secretion and beta cell mass, contributing to the progression of diabetes. This visualization encapsulates the complex interplay between metabolic factors, oxidative stress, and cell death pathways, emphasizing the importance of understanding ferroptosis in diabetes for developing potential therapeutic interventions. Cartoon in Figure 5 was created with BioRender.com

Automatic matches of the figure's words to Homo sapiens gene names (unchecked): TF, TNF, SLC1A5, GLS, GSS, GPX4
